Reaction: 2 H(+) (MNXM1) + 3 N-(2,3-dihydroxybenzoyl)-L-serine (MNXM729151) = enterobactin (MNXM883) + 3 H2O (WATER)
Mass and charge balanced.

The same reaction in each source database:
- BiGG: 3 2,3-dihydroxybenzoylserine + 3 H+ = Enterochelin + 3 H2O H2O
- MetaCyc: enterobactin + 3 H2O => 3 H+ + 3 N-(2,3-dihydroxybenzoyl)-L-serine
- Rhea: enterobactin + 3 H2O = 3 N-(2,3-dihydroxybenzoyl)-L-serine + 2 H(+)
- ModelSEED: 3 H2O + Enterobactin = 3 H+ + 3 2,3-Dihydroxy-N-benzoyl-L-serine

Names: Enterochelin Esterase; enterobactin hydrolase
EC numbers: 3.1.1
Source identifiers: BiGG ENTERES, MetaCyc RXN0-1661, Rhea 28018, ModelSEED rxn40974
MetaNetX MNXR153455
